IRF2 (interferon regulatory factor 2)
Homo sapiens, CollecTRI

Content: signed transcription factor to target gene interactions collected from curated and text-mined resources

Activated targets (18):
- CIITA (class II major histocompatibility complex transactivator): ExTRI, NTNU curated, SIGNOR, TRRUST; PMID 10557076, 10956389, 11058120, 11464288, 12493643, 14530341
- IL10 (interleukin 10): CytReg; PMID 12817009
- CXCL10 (C-X-C motif chemokine ligand 10): CytReg; PMID 17167270
- IFI35 (interferon induced protein 35): ExTRI, NTNU curated; PMID 23226549
- IFNA4 (interferon alpha 4): CytReg; PMID 9268360
- CTSS (cathepsin S): ExTRI, NTNU curated; PMID 11970993
- IL4 (interleukin 4): CytReg, ExTRI, TRRUST; PMID 12479817, 7930616
- USP18 (ubiquitin specific peptidase 18): ExTRI, NTNU curated; PMID 11854279
- TAP1 (transporter 1, ATP binding cassette subfamily B member): ExTRI, NTNU curated, SIGNOR, TRRUST; PMID 15778351
- ITGA2B (integrin subunit alpha 2b): GEREDB; PMID 19818776
- CXCL11 (C-X-C motif chemokine ligand 11): CytReg, ExTRI; PMID 17202361, 19299558
- CCL5 (C-C motif chemokine ligand 5): CytReg; PMID 11413310, 15860458
- TNF (tumor necrosis factor): CytReg, ExTRI; PMID 18802049, 9625761
- FASLG (Fas ligand): ExTRI, NTNU curated; PMID 10725705
- IL6 (interleukin 6): CytReg; PMID 7499267
- MYH9 (myosin heavy chain 9): ExTRI, GEREDB; PMID 15496418
- CYBB (cytochrome b-245 beta chain): ExTRI, GEREDB; PMID 8798551
- IFNB1 (interferon beta 1): CytReg, ExTRI, GEREDB, TRRUST; PMID 11090630, 1431317, 15494505, 1630448, 17073600, 1886766, 7630638, 7929448, 8021262, 8035474, 8106512, 8473349 and 2 more

Repressed targets (7):
- PTGS2 (prostaglandin-endoperoxide synthase 2): ExTRI, GEREDB; PMID 10859338, 12537697
- AGTR2 (angiotensin II receptor type 2): ExTRI, GEREDB; PMID 7650042
- NOS2 (nitric oxide synthase 2): ExTRI, NTNU curated; PMID 10075021
- DST (dystonin): ExTRI, GEREDB, NTNU curated, SIGNOR, TRRUST; PMID 15560761
- IL7 (interleukin 7): CytReg, ExTRI; PMID 15226432
- CXCR4 (C-X-C motif chemokine receptor 4): ExTRI, TRRUST; PMID 21447649
- IFNGR1 (interferon gamma receptor 1): ExTRI, TRRUST; PMID 18281489

Targets with no sign in the literature, counted as activated by default (37):
- ABCC8 (ATP binding cassette subfamily C member 8): ExTRI; PMID 10082588
- BCL2L1 (BCL2 like 1): ExTRI; PMID 18207304
- BLMH (bleomycin hydrolase): HTRI; PMID 21190945
- CAMK4 (calcium/calmodulin dependent protein kinase IV): ExTRI; PMID 10557076, 11464288, 12493643
- CASP1 (caspase 1): ExTRI; PMID 17339457
- CASP8 (caspase 8): ExTRI, HTRI; PMID 17036321
- CDK2 (cyclin dependent kinase 2): ExTRI; PMID 12732645
- CDKN1A (cyclin dependent kinase inhibitor 1A): ExTRI, NTNU curated; PMID 10321737
- CEACAM1 (CEA cell adhesion molecule 1): HTRI; PMID 21050451
- CREBBP (CREB binding lysine acetyltransferase): ExTRI; PMID 12738767
- ERAP2 (endoplasmic reticulum aminopeptidase 2): TRRUST; PMID 15691326
- FGFR1 (fibroblast growth factor receptor 1): ExTRI; PMID 11278666, 12738767, 16582966, 18514056, 9540062
- H4C9 (H4 clustered histone 9): ExTRI, GEREDB; PMID 11025449
- HLA-E (major histocompatibility complex, class I, E): ExTRI; PMID 11058120
- IFI27 (interferon alpha inducible protein 27): ExTRI, NTNU curated; PMID 11722583
- IFNA1 (interferon alpha 1): ExTRI; PMID 10321737, 10454342, 1712401, 17202361, 2475256, 7507207, 7559730, 7687740, 8004672, 8062214, 8805641, 9625761
- IFNG (interferon gamma): ExTRI; PMID 10454342, 10859338, 12479817, 18281489
- IFNL3 (interferon lambda 3): ExTRI; PMID 10200596
- IL1B (interleukin 1 beta): ExTRI; PMID 11359842
- IRF1 (interferon regulatory factor 1): ExTRI; PMID 10321737, 12474233, 12493643, 1431317, 15560761, 8152803
- IRF2 (interferon regulatory factor 2): ExTRI; PMID 10200596, 10321737, 12493643, 1431317, 15560761, 18281489, 20129639
- KAT2B (lysine acetyltransferase 2B): ExTRI; PMID 16582966
- LGALS3 (galectin 3): ExTRI; PMID 10557076
- NF1 (neurofibromin 1): ExTRI; PMID 17200120
- OGA (O-GlcNAcase): ExTRI; PMID 16582966
- OGN (osteoglycin): GEREDB; PMID 12835654
- PRKCA (protein kinase C alpha): ExTRI; PMID 14530341
- RIGI (RNA sensor RIG-I): ExTRI; PMID 20034464
- SAMHD1 (SAM and HD domain containing deoxynucleoside triphosphate triphosphohydrolase 1): ExTRI; PMID 10075021, 11058120, 18281489
- SMC3 (structural maintenance of chromosomes 3): ExTRI; PMID 10082588
- THPO (thrombopoietin): ExTRI; PMID 14505489
- TNFSF10 (TNF superfamily member 10): CytReg; PMID 15241475
- TNFSF14 (TNF superfamily member 14): ExTRI; PMID 18155158
- TRIM21 (tripartite motif containing 21): ExTRI; PMID 23975864
- TRIM63 (tripartite motif containing 63): ExTRI; PMID 12493643, 12672806, 18291530
- UGT1A9 (UDP glucuronosyltransferase family 1 member A9): ExTRI; PMID 1431317
- VCAM1 (vascular cell adhesion molecule 1): ExTRI; PMID 9490737, 9625761
